MNXR109666: R05539

Reaction: CO2 = 3-Isochromanone
Not balanced or not checked.

The same reaction in each source database:
- KEGG R05539: CO2 <=> 3-Isochromanone
- ModelSEED rxn06931 (R05539): CO2 = 3-Isochromanone
